Structure Elucidation and Biosynthesis of Nannosterols A and B, Myxobacterial Sterols from Nannocystis sp. MNa10993
Structure Elucidation and Biosynthesis of Nannosterols A and B, Myxobacterial Sterols from Nannocystis sp. MNa10993. Sergi H. Akone, et al. J Nat Prod. 2023 Apr 28;86(4):915-923. PMC10152446, F7

Proposed biosynthetic pathway leading to the formation of 1 and 2. (A) DMAPP and IPP are probably formed via the mevalonate pathway. (B) The squalene formation is presumably catalyzed via a three-step pathway (HpnCDE) using the enzymes hydroxysqualene synthase (HpnC), presqualene diphosphate synthase (HpnD), and hydroxysqualene dehydroxylase. (C) The presence of different “stage 2” genes within the genome of Na p20, which encode numerous modification enzymes requiring molecular oxygen for catalysis, lead probably to the formation of 4,4-dimethylcholesta-8,14,24-trien-3-ol, zymosterol, and cholesta-7,24-dien-3-ol, which have been previously discovered from different myxobacterial strains. (D) Unidentified tailoring enzymes are likely decorating the sterol scaffold of cholesterol (or another closely related derivative) to yield 1 and 2. Identified gene homologues of biosynthetic proteins within the genome of Na p20 are marked in blue boxes. HMGS: 3-hydroxy-3-methylglutaryl-coenzyme A synthase; HMG-CoA: 3-hydroxy-3-methylglutaryl- coenzyme A; MVK: mevalonate kinase; PMVK: phosphomevalonate kinase; DPMD: diphosphomevalonate decarboxylase/mevalonate-5-pyrophosphate decarboxylase; DMAPP: dimethylallyl diphosphate; IPPI: isopentenyl (pyro)/diphosphate isomerase; IPP: isopentenyl (pyro)/diphosphate; FPP: farnesyl diphosphate; HpnD: presqualene diphosphate synthase; PSPP: presqualene (pyro)/diphosphate; HpnC: hydroxysqualene synthase; HpnE: hydroxysqualene dehydroxylase; SQMO: squalene monooxygenase; OSC: oxidosqualene cyclase; CYP51: lanosterol 14-alpha demethylase/C-14 demethylase (ERG11 homologue); ERG24: delta(14)-sterol reductase; SdmA: sterol demethylase protein A/4beta-methylsterol monooxygenase; SdmB: sterol demethylase protein B/3beta-hydroxysteroid-4beta-carboxylate 3-dehydrogenase; SdmC: sterol demethylase protein C20; ERG25: C-4 methylsterol oxidase; ERG26: sterol-4-alpha-carboxylate 3-dehydrogenase; ERG27: C-3 keto sterol reductase; EBP: 3-beta-hydroxysteroid-delta(8),delta(7)-isomerase; ERG3: delta(7)-sterol 5(6)-desaturase/C-5 desaturase; DHCR7:7-dehydrocholesterol reductase; DHCR24: delta(24)-sterol reductase.

Automatic matches of the figure's words to Homo sapiens gene names (unchecked): EBP, MVK, DHCR7, PMVK, DHCR24, KLHL27
